EC 1.8.98.1: dihydromethanophenazine:CoB-CoM heterodisulfide reductase (BRENDA) (part 1 of 2)
Reaction: CoB + CoM + methanophenazine = CoM-S-S-CoB + dihydromethanophenazine
Class: Oxidoreductases > Acting on a sulfur group of donors > With other, known, physiological acceptors
Synonyms: Co:CoM-S-S-CoB oxidoreductase system, CO:heterodisulfide oxidoreductase system, CoB-S-S-CoM reductase, Coenzyme B-Coenzyme M heterodisulfide reductase, coenzyme F420:heterodisulfide oxidoreductase, CoM-S-S-HTP reductase, DsrE2A, DsrK, F420H2-dependent CoM-S-S-HTP reductase, F420H2-dependent heterodisulfide reductase, Fdx:CoMS-SCoB oxidoreductase, ferredoxin- and F420H2-dependent, electron-bifurcating, heterodisulfide reductase, H2:heterodisulfide oxidoreductase, HDR, HdrA, hdrA2B2C2, HdrABC, HdrB, HdrB1, HdrB2, HdrC, HdrC1, HdrC2, HdrD, heterodisulfide reductase, More, SdhC, soluble heterodisulfide reductase, Vlud
BRENDA pathways: coenzyme M biosynthesis
KEGG pathways: Methane metabolism; Microbial metabolism in diverse environments
MetaCyc pathways: coenzyme B/coenzyme M regeneration I (methanophenazine-dependent)

Protein in Methanothermobacter thermautotrophicus: studied in [Hedderich 1990, Setzke 1994, de Poorter 2003, Hedderich 1988]
Natural substrates and products in Methanothermobacter thermautotrophicus: coenzyme B + coenzyme M + methanophenazine -> N-(7-[(2-sulfoethyl)dithio]heptanoyl)-3-O-phospho-L-threonine + dihydromethanophenazine [Hedderich 1990]; N-(7-[(2-sulfoethyl)dithio]heptanoyl)-3-O-phospho-L-threonine + H2 -> coenzyme B + coenzyme M (energy-conserving step) [Setzke 1994]
Substrates and products in Methanothermobacter thermautotrophicus: coenzyme B + 6-mercaptohexanoyl-L-threonine phosphate + methylene blue => ? + methylene blue [Hedderich 1990]; homodisulfides of coenzyme M and coenzyme B are not reduced [Hedderich 1990]; the enzyme does not catalyze the reduction of N-(7-[(2-sulfoethyl)dithio]heptanoyl)-3-O-phospho-L-threonine with NADH, NADPH or reduced coenzyme F420 [Hedderich 1990]; N-(7-[(2-sulfoethyl)dithio]heptanoyl)-3-O-phospho-L-threonine + H2 -> coenzyme B + coenzyme M (the D-enantiomer of the heterodisulfide is reduced at approximately 35% of the rate observed for the L-form) [Hedderich 1990]; N-(7-[(2-sulfoethyl)dithio]heptanoyl)-3-O-phospho-L-threonine + reduced benzylviologen -> coenzyme B + coenzyme M + benzylviologen [Hedderich 1990]; N-(7-[(2-sulfoethyl)dithio]heptanoyl)-3-O-phospho-L-threonine + reduced benzylviologen <=> coenzyme B + coenzyme M + benzylviologen [Hedderich 1990]; N-(7-[(2-sulfoethyl)dithio]heptanoyl)-3-O-phospho-L-threonine + reduced methylene blue <=> coenzyme B + coenzyme M + methylene blue [Hedderich 1990]; N-(7-[(2-sulfoethyl)dithio]heptanoyl)-3-O-phospho-L-threonine + H2 -> coenzyme B + coenzyme M [Setzke 1994, de Poorter 2003, Hedderich 1988]
Cofactors in Methanothermobacter thermautotrophicus: FAD (enzyme contains 4 mol FAD per mol of native enzyme) [Hedderich 1990]; FAD (1 mol H2: heterodisulfide oxidoreductase complex with MW 250000 Da contains approximately 0.9 mol FAD) [Setzke 1994]; no reaction with conenzyme F420 [Setzke 1994]
Metals and ions in Methanothermobacter thermautotrophicus: Iron (1 mol H2: heterodisulfide oxidoreductase complex with MW 250000 Da contains approximately 26 mol non-heme iron) [Setzke 1994]; Ni (1 mol H2: heterodisulfide oxidoreductase complex with MW 250000 Da contains approximately 0.6 mol nickel) [Setzke 1994]
Activators (+) in Methanothermobacter thermautotrophicus: aquacobalamin (stimulates the activity of the purified H2: heterodisulfide oxidoreductase complex) [Setzke 1994]
Inhibitors (-) in Methanothermobacter thermautotrophicus: (2R,3R)-3-hydroxy-2-([6-[(2-sulfoethyl)dithio]hexanoyl]amino)butanoic acid (Ki above 2 mM) [Hedderich 1990]
KM in Methanothermobacter thermautotrophicus: the KM-value for coenzyme B is below 0.05 mM at pH 7.6, 65°C [Hedderich 1990]; the KM-value for reduced benzyl viologen is below 0.05 mM [Hedderich 1990]; 0.1 mM for N-(7-[(2-sulfoethyl)dithio]heptanoyl)-3-O-phospho-L-threonine (pH 7.6, 54°C) [Hedderich 1990]; 0.13 mM for N-(7-[(2-sulfoethyl)dithio]heptanoyl)-3-O-phospho-L-threonine (pH 7.6, 65°C) [Hedderich 1990]; 0.2 mM for coenzyme M (pH 7.6, 65°C) [Hedderich 1990]; 0.2 mM for 6-Mercaptohexanoyl-L-threonine phosphate (pH 7.6, 54°C) [Hedderich 1990]; 3 mM for N-(7-[(2-sulfoethyl)dithio]heptanoyl)-3-O-phospho-D-threonine (pH 7.6, 65°C) [Hedderich 1990]; 0.03 mM for H2 (pH 7, 65°C, H2: heterodisulfide oxidoreductase complex) [Setzke 1994]; 0.2 mM for N-(7-[(2-sulfoethyl)dithio]heptanoyl)-3-O-phospho-L-threonine (pH 7, 65°C, H2: heterodisulfide oxidoreductase complex) [Setzke 1994]; Km-value for N-(7-[(2-sulfoethyl)dithio]heptanoyl)-3-O-phospho-L-threonine is below 0.1 mM [Hedderich 1988]
Specific activity in Methanothermobacter thermautotrophicus: 10 µmol/min/mg [Hedderich 1990]; 29 µmol/min/mg [Hedderich 1990]; 0.2 µmol/min/mg [Hedderich 1988]
Localisation in Methanothermobacter thermautotrophicus: cytoplasmic membrane (loosely associated with) [Setzke 1994]; soluble [Hedderich 1988]
Source tissue in Methanothermobacter thermautotrophicus: cell suspension culture [de Poorter 2003]
Subunits in Methanothermobacter thermautotrophicus: alpha4beta4gamma4, x * 80000 + x * 36000 + x * 21000, the native enzyme is probably a tetramer of trimers [Hedderich 1990]; four major protein bands of 40000 Da, 50000 Da, 55000 Da and 66000 Da are detected by SDS-PAGE [Hedderich 1990]; H2:heterodisulfide oxidoreductase complex consisting of F420-non-reducing hydrogenase and heterodisulfide reductase is composed of six different subunits of MW 80000 Da, 51000 Da, 41000 Da, 36000 Da, 21000 Da and 17000 Da. The complex partially dissociates into two subcomplexes. The first subcomplex is composed of the 51000 Da, 41000 Da and 17000 Da subunits. The other subcomplex is composed of the 80000 Da, 36000 Da and 21000 Da subunits [Setzke 1994]
Molecular weight in Methanothermobacter thermautotrophicus: 21000 Da (alpha4beta4gamma4, x * 80000 + x * 36000 + x * 21000, the native enzyme is probably a tetramer of trimers) [Hedderich 1990]; 36000 Da (alpha4beta4gamma4, x * 80000 + x * 36000 + x * 21000, the native enzyme is probably a tetramer of trimers) [Hedderich 1990]; 80000 Da (alpha4beta4gamma4, x * 80000 + x * 36000 + x * 21000, the native enzyme is probably a tetramer of trimers) [Hedderich 1990]; 350000-400000 Da (gel filtration) [Hedderich 1990]; 550000 Da (gel filtration) [Hedderich 1990]; 250000 Da (hexameric complex, H2:heterodisulfide oxidoreductase complex consisting of F420-non-reducing hydrogenase and heterodisulfide reductase, 20% is eluted as a dodecameric complex with MW 250000 Da, gel filtration) [Setzke 1994]; 550000 Da (dodecameric complex, H2:heterodisulfide oxidoreductase complex consisting of F420-non-reducing hydrogenase and heterodisulfide reductase, 20% is eluted as a hexameric complex with MW 250000 Da, gel filtration) [Setzke 1994]
pH optimum in Methanothermobacter thermautotrophicus: 7 (H2:heterodisulfide oxidoreductase activity) [Setzke 1994]; 6.3 (Pipes/KOH buffer) [Hedderich 1988]; 7.6 (20°C, Tris-HCl buffer) [Hedderich 1988]
Temperature optimum in Methanothermobacter thermautotrophicus: 75-80 °C [Hedderich 1990]
Thermal stability in Methanothermobacter thermautotrophicus: 70 °C (30 min, 50% loss of activity) [Hedderich 1990]; 80 °C (rapid inactivation above) [Hedderich 1988]
Storage in Methanothermobacter thermautotrophicus: 4°C, more than 80% inactivation within 12 h under aerobic conditions [Hedderich 1990]; 4°C, under N2, partially purified enzyme, 50 mM Tris-HCl, pH 7.6, 0.5 M NaCl, loss of 20% activity within 24 h [Hedderich 1988]
Oxidation stability in Methanothermobacter thermautotrophicus: partially purified enzyme is insensitive towards O2 [Hedderich 1990]
Purification in Methanothermobacter thermautotrophicus: partial [Hedderich 1990]; H2:heterodisulfide oxidoreductase complex [Setzke 1994]
Names used in Methanothermobacter thermautotrophicus: CoM-S-S-HTP reductase [Hedderich 1990]; H2:heterodisulfide oxidoreductase complex consists of F420-non-reducing hydrogenase and heterodisulfide reductase [Setzke 1994]

Protein in Methanosarcina barkeri: studied in [Hedderich 1990, Heiden 1993, Heiden 1994, Madadi-Kahkesh 2001, Duin 2003, Hedderich 2005]; hdrE (P96796) [Kunkel 1997]
Natural substrates and products in Methanosarcina barkeri: N-(7-[(2-sulfoethyl)dithio]heptanoyl)-3-O-phospho-L-threonine + H2 -> coenzyme B + coenzyme M (energy-conserving step in methanohenic archaea) [Heiden 1993]; N-(7-[(2-sulfoethyl)dithio]heptanoyl)-3-O-phospho-L-threonine + H2 -> coenzyme B + coenzyme M [Heiden 1994]
Substrates and products in Methanosarcina barkeri: N-(7-[(2-sulfoethyl)dithio]heptanoyl)-3-O-phospho-L-threonine + reduced methylene blue <=> coenzyme B + coenzyme M + methylene blue [Hedderich 1990]; N-(7-[(2-sulfoethyl)dithio]heptanoyl)-3-O-phospho-L-threonine + H2 -> coenzyme B + coenzyme M [Heiden 1993]; N-(7-[(2-sulfoethyl)dithio]heptanoyl)-3-O-phospho-L-threonine + reduced benzyl viologen -> coenzyme B + coenzyme M + benzyl viologen [Heiden 1993]; coenzyme B + coenzyme M + methylene blue -> N-(7-[(2-sulfoethyl)dithio]heptanoyl)-3-O-phospho-L-threonine + reduced methylene blue [Heiden 1994]; N-(7-[(2-sulfoethyl)dithio]heptanoyl)-3-O-phospho-L-threonine + reduced methylviologen -> coenzyme B + coenzyme M + methyl viologen [Heiden 1994]; N-(7-[(2-sulfoethyl)dithio]heptanoyl)-3-O-phospho-L-threonine + reduced benzylviologen -> coenzyme B + coenzyme M + oxidized benzyl viologen (reaction intermediate is a [4Fe-4S]3+ cluster that is coordinated by one of the cysteines of nearby active-site disulfide or by the sulfur of coenzyme M) [Madadi-Kahkesh 2001]; coenzyme B + coenzyme M + methanophenazine -> N-(7-[(2-sulfoethyl)dithio]heptanoyl)-3-O-phospho-L-threonine + dihydromethanophenazine [Hedderich 2005]; CoM-S-S-CoB + ? -> CoM-SH + CoB-SH + ? [Hedderich 2005]
Cofactors in Methanosarcina barkeri: cytochrome b (the H2:heterodisulfide oxidoreductase multienzyme complex contains 3.2 nmol cytochrome b per mg protein) [Heiden 1993]; FAD (the H2:heterodisulfide oxidoreductase multienzyme complex contiams 0.6 nmol per mg of protein) [Heiden 1993]; the H2:heterodisukfide oxidoreductase complex does not mediate the reduction of coenzyme F420 with H2 nor the oxidation of reduced coenzyme F420 with the heterodisulfide [Heiden 1993]; cytochrome b (the 23000 Da subunit is the cytochrome b, cytochrome b serves as electron donor for the heterodisulfide reduction) [Heiden 1994]; FAD (the enzyme contains 3 mol of FAD per mg of protein) [Heiden 1994]; cytochrome b (the 23000 da subunit is cytochrome b) [Kunkel 1997]; not a flavoenzyme, both subunits lack an FAD-binding motif [Kunkel 1997]; FAD [Hedderich 2005]
Metals and ions in Methanosarcina barkeri: Iron (the H2:heterodisulfide oxidoreductase multienzyme complex contains 70-80 nmol non-heme iron and acid labile sulfur per mg of protein) [Heiden 1993]; Ni (the H2:heterodisulfide oxidoreductase multienzyme complex contains 0.6 nmol Ni per mg of protein) [Heiden 1993]; Iron (the enzyme contains 280 nmol of non-heme iron per mg of protein) [Heiden 1994]; Iron (coenzyme M binds to a [4Fe-4S] cluster in the active site) [Duin 2003, Hedderich 2005]
Inhibitors (-) in Methanosarcina barkeri: 1,3-propanesulfone (0.3 mM, 50% inhibition) [Madadi-Kahkesh 2001]; iodoacetamide (0.1 mM, 50% inhibition) [Madadi-Kahkesh 2001]; NEM (0.4 mM, 50% inhibition) [Madadi-Kahkesh 2001]; HDR is not inhibited by cysteine alkylating reagents at concentrations up to 2 mM [Hedderich 2005]
KM in Methanosarcina barkeri: 0.25 mM for coenzyme B (pH 7.0, 37°C) [Heiden 1994]; 0.4 mM for N-(7-[(2-sulfoethyl)dithio]heptanoyl)-3-O-phospho-L-threonine (pH 7.0, 37°C, reaction with reduced benzyl viologen) [Heiden 1994]; 0.8 mM for coenzyme M (pH 7.0, 37°C) [Heiden 1994]
Specific activity in Methanosarcina barkeri: 0.6 µmol/min/mg (formation of the heterodisulfide, pH 7.6, 40°C) [Hedderich 1990]; 0.62 µmol/min/mg (reduction of the heterodisulfide, pH 7.6, 40°C) [Hedderich 1990]; 6 µmol/min/mg (reduction of the heterodisulfide with H2) [Heiden 1993]; 24 µmol/min/mg (reduction of the heterodisulfide with benzylviologen) [Heiden 1993]; 3-8 µmol/min/mg [Heiden 1994]
Localisation in Methanosarcina barkeri: membrane (bound to) [Heiden 1993, Kunkel 1997]; membrane [Heiden 1994]
Source tissue in Methanosarcina barkeri: culture condition:methanol-grown cell [Heiden 1994, Kunkel 1997]
Subunits in Methanosarcina barkeri: the H2:heterodisulfide oxidoreductase multienzyme complex is composed of nine polypepetides with MW 46000 Da, 39000 Da, 28000 Da, 25000 Da, 23000 Da, 21000 Da, 20000 Da, 16000 Da, 15000 Da, SDS-PAGE [Heiden 1993]; x * 46000 + x * 23000, the 23000 Da subunit is cytochrome b, SDS-PAGE [Heiden 1994]; x * 23000 + x * 46000, the 230000 Da protein is cytochrome b, the 46000 Da protein is an iron-sulfur protein [Kunkel 1997]
Molecular weight in Methanosarcina barkeri: MW of H2:heterodisulfide oxidoreductase multienzyme complex is 800000-1300000, gel filtration [Heiden 1993]; 23000 Da (x * 46000 + x * 23000, the 23000 Da subunit is cytochrome b, SDS-PAGE) [Heiden 1994]; 46000 Da (x * 46000 + x * 23000, the 23000 Da subunit is cytochrome b, SDS-PAGE) [Heiden 1994]; 23000 Da (x * 23000 + x * 46000, the 230000 Da protein is cytochrome b, the 46000 Da protein is an iron-sulfur protein) [Kunkel 1997]; 46000 Da (x * 23000 + x * 46000, the 230000 Da protein is cytochrome b, the 46000 Da protein is an iron-sulfur protein) [Kunkel 1997]
pH range in Methanosarcina barkeri: 5-7.5 (activity with reduced benzyl viologen and N-(7-[(2-sulfoethyl)dithio]heptanoyl)-3-O-phospho-L-threonine increases continously with decreasing pH in the range between pH 7.5 and pH 5.0) [Heiden 1994]
Temperature optimum in Methanosarcina barkeri: 50 °C [Heiden 1994]
pI in Methanosarcina barkeri: 8 (46000 Da subunit) [Kunkel 1997]
Stability in Methanosarcina barkeri: more stable in presence of CHAPS than in the presence of dodecyl beta-D-maltoside [Heiden 1994]
Names used in Methanosarcina barkeri: H2:heterodisulfide oxidoreductase [Heiden 1993]; the H2:heterodisulfide oxidoreductase multienzyme complex is composed of nine polypeptides with MW 46000 Da, 39000 Da, 28000 Da, 25000 Da, 23000 Da, 21000 Da, 20000 Da, 16000 Da, 15000 Da [Heiden 1993]; HDR [Madadi-Kahkesh 2001, Duin 2003, Hedderich 2005]; HdrD (catalytic subunit of HDR) [Hedderich 2005]; heterodisulfide reductase [Hedderich 2005]

Protein in Methanosarcina thermophila: studied in [Simianu 1998, Murakami 2001, Peer 1994, Hedderich 2005]
Natural substrates and products in Methanosarcina thermophila: coenzyme B + coenzyme M + methanophenazine -> N-(7-[(2-sulfoethyl)dithio]heptanoyl)-3-O-phospho-L-threonine + dihydromethanophenazine [Simianu 1998, Murakami 2001]; N-(7-[(2-sulfoethyl)dithio]heptanoyl)-3-O-phospho-L-threonine + dihydromethanophenazine -> coenzyme B + coenzyme M + methanophenazine [Murakami 2001]; N-(7-[(2-sulfoethyl)dithio]heptanoyl)-3-O-phospho-L-threonine + reduced cytochrome b -> coenzyme B + coenzyme M + oxidized cytochrome b (electron transfer by a CO dehydrogenase in complex with the heterodisulfide oxidoreductase, no H2 uptake in vivo, reaction is part of the overall reduction of acetate to methane and H2O, also providing a proton-translocation redox system to drive ATP formation) [Peer 1994]
Substrates and products in Methanosarcina thermophila: N-(7-[(2-sulfoethyl)dithio]heptanoyl)-3-O-phospho-L-threonine + reduced methylviologen -> coenzyme B + coenzyme M + methylviologen [Simianu 1998]; N-(7-[(2-sulfoethyl)dithio]heptanoyl)-3-O-phospho-L-threonine + dihydromethanophenazine -> coenzyme B + coenzyme M + methanophenazine (ping-pong mechanism) [Murakami 2001]; N-(7-[(2-sulfoethyl)dithio]heptanoyl)-3-O-phospho-L-threonine + reduced methyl viologen -> coenzyme B + coenzyme M + methyl viologen (ping-pong mechanism) [Murakami 2001]; N-(7-[(2-sulfoethyl)dithio]heptanoyl)-3-O-phospho-L-threonine + reduced cytochrome b -> coenzyme B + coenzyme M + oxidized cytochrome b [Peer 1994]; N-(7-[(2-sulfoethyl)dithio]heptanoyl)-3-O-phospho-L-threonine + reduced methylviologen -> coenzyme B + coenzyme M + oxidized methylviologen [Peer 1994]; coenzyme B + coenzyme M + methanophenazine -> N-(7-[(2-sulfoethyl)dithio]heptanoyl)-3-O-phospho-L-threonine + dihydromethanophenazine [Hedderich 2005]; CoM-S-S-CoB + ? -> CoM-SH + CoB-SH + ? [Hedderich 2005]
Cofactors in Methanosarcina thermophila: heme (the enzyme contains two discrete b-type hemes in the small subunit. One heme is high-spin and has a high midpoint potential, -23 mV, whereas the other heme is low-spin and exhibits a relatively low midpoint potential, -180 mV) [Simianu 1998]; heme (contains two b-hemes. Only the low spin heme and the high potential FeS cluster are involved in reduction of N-(7-[(2-sulfoethyl)dithio]heptanoyl)-3-O-phospho-L-threonine) [Murakami 2001]; coenzyme F420 is not required [Peer 1994]; FAD [Hedderich 2005]
Metals and ions in Methanosarcina thermophila: Iron (the enzyme contains two distinct [Fe4S4]2+/1+ clusters in the large subunit) [Simianu 1998]; Iron (contains two [Fe4S4] clusters. Only the low spin heme and the high potential FeS cluster are involved in reduction of N-(7-[(2-sulfoethyl)dithio]heptanoyl)-3-O-phospho-L-threonine. A 4 Fe cluster is the initial electron acceptor) [Murakami 2001]; Iron (coenzyme M binds to a [4Fe-4S] cluster in the active site) [Hedderich 2005]
Inhibitors (-) in Methanosarcina thermophila: Mersalyl acid [Murakami 2001]; HDR is not inhibited by cysteine alkylating reagents at concentrations up to 2 mM [Hedderich 2005]
KM in Methanosarcina thermophila: 0.092 mM for dihydromethanophenazine (25°C) [Murakami 2001]; 0.144 mM for N-(7-[(2-sulfoethyl)dithio]heptanoyl)-3-O-phospho-L-threonine (25°C) [Murakami 2001]
kcat in Methanosarcina thermophila: 74 s-1 for dihydromethanophenazine (25°C) [Murakami 2001]
Specific activity in Methanosarcina thermophila: 200 µmol/min/mg [Simianu 1998]; 52 µmol/min/mg [Murakami 2001]
Localisation in Methanosarcina thermophila: membrane [Simianu 1998]; soluble [Peer 1994]
Source tissue in Methanosarcina thermophila: culture condition:acetate-grown cell [Simianu 1998, Peer 1994]
Post-translational modification in Methanosarcina thermophila: lipoprotein [Simianu 1998]
Subunits in Methanosarcina thermophila: x * 53000 + x * 27000, SDS-PAGE [Simianu 1998]
Molecular weight in Methanosarcina thermophila: 27000 Da (x * 53000 + x * 27000, SDS-PAGE) [Simianu 1998]; 53000 Da (x * 53000 + x * 27000, SDS-PAGE) [Simianu 1998]; 155000 Da (gel filtration) [Simianu 1998]; 206000 Da (equilibrium sedimentation) [Simianu 1998]
Names used in Methanosarcina thermophila: HDR [Simianu 1998, Murakami 2001, Hedderich 2005]; heterodisulfide reductase [Murakami 2001, Hedderich 2005]; Co:CoM-S-S-CoB oxidoreductase system [Peer 1994]; CO:heterodisulfide oxidoreductase system [Peer 1994]

Protein in Methanosarcina acetivorans: studied in [Buan 2010, Yan 2017]
Natural substrates and products in Methanosarcina acetivorans: coenzyme B + coenzyme M + methanophenazine -> N-(7-[(2-sulfoethyl)dithio]heptanoyl)-O3-phospho-L-threonine + dihydromethanophenazine [Buan 2010]
Substrates and products in Methanosarcina acetivorans: coenzyme B + coenzyme M + reduced ferredoxin + H+ + coenzyme F420 -> coenzyme B-coenzyme M disulfide + ferredoxin + H2 + reduced coenzyme F420 [Yan 2017]
Cofactors in Methanosarcina acetivorans: coenzyme F420 [Yan 2017]; FAD [Yan 2017]; [2Fe-2S]-center [Yan 2017]; [4Fe-4S]-center [Yan 2017]
Metals and ions in Methanosarcina acetivorans: Zn2+ (subunit HdrB2 contains zinc) [Yan 2017]
KM in Methanosarcina acetivorans: 1.1 mM for coenzyme B (subunit HdrB2, at 21°C, pH not specified in the publication) [Yan 2017]; 1.2 mM for coenzyme M (subunit HdrB2, at 21°C, pH not specified in the publication) [Yan 2017]; 1.2 mM for coenzyme B (subunit HdrB2C2, at 21°C, pH not specified in the publication) [Yan 2017]; 1.4 mM for coenzyme M (subunit HdrB2C2, at 21°C, pH not specified in the publication) [Yan 2017]
Function in Methanosarcina acetivorans: evolution (a cytoplasmic HdrABC enzyme complex is found in most methanogens, whereas a membrane-bound HdrED complex is found exclusively in members of the order Methanosarcinales. Multiple copies of both Hdr classes are found in all sequenced Methanosarcinales genomes. Evolutionary relationships among the Hdr proteins in methanogens, overview) [Buan 2010]; metabolism (regardless of the substrate used, all methanogens produce a CoB-S-SCoM heterodisulfide molecule in the last step of methanogenesis. CoBS-S-CoM subsequently must be reduced to regenerate the CoB-SH and CoM-SH thiols that are used as electron donors by methyl-CoM reductase and methyl-CoM methyltransferases. This regeneration reaction is catalysed by the enzyme heterodisulfide reductase) [Buan 2010]; either operon HdrED or HdrABC is preferred as the dominant Hdr activity in the cell, or HdrED and HdrABC have specialized physiological functions, dependent on the conditions, overview. Transcription of hdr genes is regulated by methanogenic substrate, overview [Buan 2010]; physiological function (regardless of the substrate used, all methanogens produce a CoB-S-SCoM heterodisulfide molecule in the last step of methanogenesis. CoBS-S-CoM subsequently must be reduced to regenerate the CoB-SH and CoM-SH thiols that are used as electron donors by methyl-CoM reductase and methyl-CoM methyltransferases. This regeneration reaction is catalysed by the enzyme heterodisulfide reductase. HdrED is essential in Methanosarcina acetivorans, HdrABC is not essential, but contributes to growth and methane production from methylotrophic substrates. The hdrED1 operon is constitutively expressed and required for viability under all growth conditions examined, consistent with HdrED being the primary Hdr. HdrABC is specifically involved in methylotrophic methanogenesis, based on reduced growth and methanogenesis rates of an DELTAhdrA1C1B1 mutant on methylotrophic substrates and downregulation of the genes during growth on acetate, overview) [Buan 2010]
Localisation in Methanosarcina acetivorans: cytosol [Buan 2010]
Variants in Methanosarcina acetivorans: construction of a DELTAhdrA1C1B1 deletion mutant, that shows reduced growth and methanogenesis rates of an hdrA1C1B1 mutant on methylotrophic substrates and downregulation of the genes during growth on acetate. Deletion of hdrA1C1B1 results in upregulation of CoB-SH and CoM-SH synthesis, transport and methylsulfide methyltransferases, phenotype, overview [Buan 2010]
Subunits in Methanosarcina acetivorans: x * 18000, subunit HdrC2, SDS-PAGE [Yan 2017]; x * 33000, subunit HdrB2, SDS-PAGE [Yan 2017]; x * 87000, subunit HdrA2, SDS-PAGE [Yan 2017]
Cloning in Methanosarcina acetivorans: operons HdrED, hdrD2, hdrA1C1B1, and hdrA2C2B2 with a putative polyferredoxin, several hdr alleles are present in the Methanosarcina acetivorans C2A chromosome, phylogenetic analysis [Buan 2010]; expressed in Escherichia coli BL21(DE3) cells [Yan 2017]
Names used in Methanosarcina acetivorans: CoB-S-S-CoM reductase [Buan 2010]; Coenzyme B-Coenzyme M heterodisulfide reductase [Buan 2010]; HDR [Buan 2010, Yan 2017]; Fdx:CoMS-SCoB oxidoreductase [Yan 2017]; ferredoxin- and F420H2-dependent, electron-bifurcating, heterodisulfide reductase [Yan 2017]; hdrA2B2C2 [Yan 2017]; heterodisulfide reductase [Yan 2017]

Protein in Methanosarcina mazei: GΓΆ1 [Abken 1998]; DSM 3647 [Deppenmeier 1991]; studied in [Deppenmeier 1990a, Deppenmeier 1990b]; Gรถ1 [Ide 1999]
Natural substrates and products in Methanosarcina mazei: coenzyme B + coenzyme M + methanophenazine -> N-(7-[(2-sulfoethyl)dithio]heptanoyl)-3-O-phospho-L-threonine + dihydromethanophenazine [Abken 1998]; N-(7-[(2-sulfoethyl)dithio]heptanoyl)-3-O-phospho-L-threonine + H2 -> coenzyme B + coenzyme M (reaction is coupled with transfer of protons across the cytoplasmic membrane. The electrochemical proton gradient thereby generated drives ATP synthesis from ADP plus phosphate. Two different proton-translocating segments are present in the H2:heterodisulfide oxidoreductase system. The first involves the 2-hydroxyphenazine-dependent hydrogenase, and the second involves the heterodisulfide reductase) [Ide 1999]; N-(7-[(2-sulfoethyl)dithio]heptanoyl)-3-O-phospho-L-threonine + coenzyme F420H2 -> coenzyme B + coenzyme M + coenzyme F420 (reaction is coupled with the transfer of protons across the membrane of washed vesicles, which drives ATP formation from ADP) [Deppenmeier 1990b]
Substrates and products in Methanosarcina mazei: N-(7-[(2-sulfoethyl)dithio]heptanoyl)-3-O-phospho-L-threonine + reduced 2-bromophenazine -> coenzyme B + coenzyme M + 2-bromophenazine [Abken 1998]; N-(7-[(2-sulfoethyl)dithio]heptanoyl)-3-O-phospho-L-threonine + reduced 2-hydroxyphenazine -> coenzyme B + coenzyme M + 2-hydroxyphenazine [Abken 1998]; N-(7-[(2-sulfoethyl)dithio]heptanoyl)-3-O-phospho-L-threonine + reduced methylviologen -> coenzyme B + coenzyme M + methyl viologen [Abken 1998]; N-(7-[(2-sulfoethyl)dithio]heptanoyl)-3-O-phospho-L-threonine + reduced phenazine-1-carboxylic acid -> coenzyme B + coenzyme M + phenazine-1-carboxylic acid [Abken 1998]; N-(7-[(2-sulfoethyl)dithio]heptanoyl)-3-O-phospho-L-threonine + H2 -> coenzyme B + coenzyme M (reaction is independent of coenzyme F420. Reaction is coupled to proton translocation across the cytoplasmic membrane into the lumen of the everted vesicle. The transmembrane electrochemical gradient thereby generated unduces ATP synthesis from ADP + phosphate) [Deppenmeier 1991]; no activity with the homodisulfides of coenzyme M and coenzyme B [Deppenmeier 1990a]; N-(7-[(2-sulfoethyl)dithio]heptanoyl)-3-O-phospho-L-threonine + coenzyme F420H2 -> coenzyme B + coenzyme M + coenzyme F420 [Deppenmeier 1990a, Deppenmeier 1990b]; N-(7-[(2-sulfoethyl)dithio]heptanoyl)-3-O-phospho-L-threonine + dihydro-2-hydroxyphenazine -> coenzyme B + coenzyme M [Ide 1999]; N-(7-[(2-sulfoethyl)dithio]heptanoyl)-3-O-phospho-L-threonine + H2 -> coenzyme B + coenzyme M [Ide 1999]
Specific activity in Methanosarcina mazei: 0.198 µmol/min/mg [Deppenmeier 1991]; 0.075 µmol/min/mg [Deppenmeier 1990a]
Localisation in Methanosarcina mazei: membrane (bound to) [Abken 1998, Deppenmeier 1990a, Ide 1999]
Names used in Methanosarcina mazei: H2:heterodisulfide oxidoreductase [Deppenmeier 1991, Ide 1999]; F420H2-dependent CoM-S-S-HTP reductase [Deppenmeier 1990a]; F420H2-dependent heterodisulfide reductase [Deppenmeier 1990a]; coenzyme F420:heterodisulfide oxidoreductase [Deppenmeier 1990b]

References:
[Abken 1998] Abken, H.J.; Tietze, M.; Brodersen, J.; Baumer, S.; Beifuss, U.; Deppenmeier, U. Isolation and characterization of methanophenazine and function of phenazines in membrane-bound electron transport of Methanosarcina mazei Go1 (1998), J. Bacteriol., 180, 2027-2032.
[Hedderich 1990] Hedderich, R.; Berkessel, A.; Thauer, R.K. Purification and properties of heterodisulfide reductase from Methanobacterium thermoautotrophicum (strain Marburg) (1990), Eur. J. Biochem., 193, 255-261.
[Simianu 1998] Simianu, M.; Murakami, E.; Brewer, J.M.; Ragsdale, S.W. Purification and properties of the heme- and iron-sulfur-containing heterodisulfide reductase from Methanosarcina thermophila (1998), Biochemistry, 37, 10027-10039.
[Murakami 2001] Murakami, E.; Deppenmeier, U.; Ragsdale, S.W. Characterization of the intramolecular electron transfer pathway from 2-hydroxyphenazine to the heterodisulfide reductase from Methanosarcina thermophilo (2001), J. Biol. Chem., 276, 2432-2439.
[Deppenmeier 1991] Deppenmeier, U.; Blaut, M.; Gottschalk, G. H2:heterodisulfide oxidoreductase, a second energy-conserving system in the methanogenic strain Goe1 (1991), Arch. Microbiol., 155, 272-277.
[Heiden 1993] Heiden, S.; Hedderich, R.; Setzke, E.; Thauer, R.K. Purification of a cytochrome b containing H2:heterodisulfide oxidoreductase complex from membranes of Methanosarcina barkeri (1993), Eur. J. Biochem., 213, 529-535.
[Setzke 1994] Setzke, E.; Hedderich, R.; Heiden, S.; Thauer, R.K. H2:heterodisulfide oxidoreductase complex from Methanobacterium thermoautotrophicum. Composition and properties (1994), Eur. J. Biochem., 220, 139-148.
[Heiden 1994] Heiden, S.; Hedderich, R.; Setzke, E.; Thauer, R.K. Purification of a two-subunit cytochrome-b-containing heterodisulfide reductase from methanol-grown Methanosarcina barkeri (1994), Eur. J. Biochem., 221, 855-861.
[Kunkel 1997] Kunkel, A.; Vaupel, M.; Heim, S.; Thauer, R.K.; Hedderich, R. Heterodisulfide reductase from methanol-grown cells of Methanosarcina barkeri is not a flavoenzyme (1997), Eur. J. Biochem., 244, 226-234.
[Madadi-Kahkesh 2001] Madadi-Kahkesh, S.; Duin, E.C.; Heim, S.; Albracht, S.P.; Johnson, M.K.; Hedderich, R. A paramagnetic species with unique EPR characteristics in the active site of heterodisulfide reductase from methanogenic archaea (2001), Eur. J. Biochem., 268, 2566-2577.
[de Poorter 2003] de Poorter, L.M.; Geerts, W.G.; Theuvenet, A.P.; Keltjens, J.T. Bioenergetics of the formyl-methanofuran dehydrogenase and heterodisulfide reductase reactions in Methanothermobacter thermautotrophicus (2003), Eur. J. Biochem., 270, 66-75.
[Hedderich 1988] Hedderich, R.; Thauer, R.K. Methanobacterium thermoautotrophicum contains a soluble enzyme system that specifically catalyzes the reduction of the heterodisulfide of coenzyme M and 7-mercaptoheptanoylthreonine phosphate with H2 (1988), FEBS Lett., 234, 223-227.
[Deppenmeier 1990a] Deppenmeier, U.; Blaut, M.; Mahlmann, A.; Gottschalk, G. Membrane-bound F420H2-dependent heterodisulfide reductase in methanogenic bacterium strain Go1 and Methanolobus tindarius (1990), FEBS Lett., 261, 199-203.
[Duin 2003] Duin, E.C.; Bauer, C.; Jaun, B.; Hedderich, R. Coenzyme M binds to a [4Fe-4S] cluster in the active site of heterodisulfide reductase as deduced from EPR studies with the [33S]coenzyme M-treated enzyme (2003), FEBS Lett., 538, 81-84.
[Peer 1994] Peer, C.W.; Painter, M.H.; Rasche, M.E.; Ferry, J.G. Characterization of a CO:heterodisulfide oxidoreductase system from acetate-grown Methanosarcina thermophila (1994), J. Bacteriol., 176, 6974-6979.
[Ide 1999] Ide, T.; Baumer, S.; Deppenmeier, U. Energy conservation by the H2:heterodisulfide oxidoreductase from Methanosarcina mazei G๖1: identification of two proton-translocating segments (1999), J. Bacteriol., 181, 4076-4080.
[Deppenmeier 1990b] Deppenmeier, U.; Blaut, M.; Mahlmann, A.; Gottschalk, G. Reduced coenzyme F420: heterodisulfide oxidoreductase, a proton-translocating redox system in methanogenic bacteria (1990), Proc. Natl. Acad. Sci. USA, 87, 9449-9453.
[Hedderich 2005] Hedderich, R.; Hamann, N.; Bennati, M. Heterodisulfide reductase from methanogenic archaea: a new catalytic role for an iron-sulfur cluster (2005), Biol. Chem., 386, 961-970.
[Buan 2010] Buan, N.R.; Metcalf, W.W. Methanogenesis by Methanosarcina acetivorans involves two structurally and functionally distinct classes of heterodisulfide reductase (2010), Mol. Microbiol., 75, 843-853.
[Yan 2017] Yan, Z.; Wang, M.; Ferry, J.G. A ferredoxin- and F420H2-dependent, electron-bifurcating, heterodisulfide reductase with homologs in the domains Bacteria and Archaea (2017), mBio, 8, e02285-16 .